Organism: Homo sapiens
Source: DisGeNet, disease

Members (4):
1. CALCA, RARA, RARB, RXRA

Category: Sciatic Neuritis